stachyose degradation

Source: MetaCyc pathway diagram

Identifier: PWY-6527

Processes:
1. stachyose + H2O => α-D-galactose + raffinose
   catalysed by: alkaline α-galactosidase; alkaline α- galactosidase
2. H2O + raffinose => sucrose + α-D-galactose
   catalysed by: AgaSK; raffinose α-galactosidase (inhibited by α-D-galactose); raffinose galactohydrolase
3. α-D-galactose + ATP <=> H+ + α-D-galactose 1-phosphate + ADP
   catalysed by: GalK (needs or is activated by Mg2+, 2-mercaptoethanol); galactokinase; galactokinase (needs or is activated by Mn2+, Mg2+, Co2+) (inhibited by Zn2+, Cu2+, Hg2+, α-D-galactose 1-phosphate, ADP); GalK; galactokinase [cytoplasm]
4. UTP + H+ + α-D-galactose 1-phosphate <=> UDP-α-D-galactose + diphosphate
   catalysed by: UDP-L-arabinose pyrophosphorylase [multifunctional]; UDP-galactose pyrophosphorylase (inhibited by diphosphate); GalT; UDP-galactose/glucose pyrophosphorylase; UDP-sugar pyrophosphorylase; UDP-glucose pyrophosphorylase / UDP-galactose pyrophosphorylase
5. α-D-glucopyranose 1-phosphate + UTP + H+ <=> diphosphate + UDP-α-D-glucose
   catalysed by: UDP-glucose pyrophosphorylase / UDP-galactose pyrophosphorylase; GalU; UDP-glucose pyrophosphorylase 2; Ugp; UDP-galactose/glucose pyrophosphorylase; UDP-L-arabinose pyrophosphorylase [multifunctional] (needs or is activated by Mn2+, Mg2+) (inhibited by diphosphate); AT2G35020.1; GtaB; AglF; UDP-sugar pyrophosphorylase; UDP-glucose pyrophosphorylase (needs or is activated by Mg2+) (inhibited by CDTA); UDP-glucose pyrophosphorylase
6. α-D-galactose 1-phosphate + UDP-α-D-glucose <=> α-D-glucopyranose 1-phosphate + UDP-α-D-galactose
   catalysed by: galactose-1-phosphate uridylyltransferase; GalT; galactose 1-phosphate uridyl transferase
7. UDP-α-D-glucose <=> UDP-α-D-galactose
   catalysed by: GalE (needs or is activated by NAD+) (inhibited by P1-uridyl-P2-phenyl diphosphate, UDP-6-deoxy-α-D-galactose, P1-uridyl-P2-methyl diphosphate, 8-anilinonaphthalenesulfonate, p-(bromoacetamido)phenyl uridyl pyrophosphate, uridine-5'-diphosphate bromoacetol, uridine-5'-diphosphate chloroacetol, UMP); UDP-glucose 4-epimerase; UDP-glucose 4-epimerase (needs or is activated by NAD+) (inhibited by UDP-N-acetyl-α-D-glucosamine, NADH, UDP-α-D-xylose, NADPH, UDP-L-arabinose, UDP-α-D-glucuronate, UDP); UDP-galactose 4-epimerase; UgeA [cytoplasm]; GalE; UDP-galactose 4-epimerase (needs or is activated by NAD+) (inhibited by NADH); Rv3634c
